Pathway figure: APP-Go signaling can regulate alternative downstream pathways in a context-dependent manner
Paper: Role of APP Interactions with Heterotrimeric G Proteins: Physiological Functions and Pathological Consequences. Philip F. Copenhaver, et al. Front Mol Neurosci. 2017;10:3. PMC5281615, F2

Caption: APP-Go signaling can regulate alternative downstream pathways in a context-dependent manner. (A) APP is inserted into the plasma membrane of neurons as a type-1 transmembrane protein that directly interacts with the heterotrimeric G protein Go; the major fraction of the holoprotein spontaneously forms homodimers under unstimulated conditions. Interactions with sAPPα ectodomain fragments (generated by α-secretase processing) promotes the dissociation of homodimeric APP and activates Gαo, stimulating the exchange of bound GDP for GTP on the Gαo subunit and its dissociation from the Gβγ dimer (similar to signaling by conventional GPCRs; ). Both activated Gαo and Gβγ may stimulate PI3K, which then phosphorylates and activates Akt. In turn, Akt phosphorylates and inhibits downstream targets linked with apoptotic responses and Tau hyperphosphorylation, including GSK3β and components of the stress kinase pathway that regulate JNK (; ). In this manner, stimulation of the APP-Gαo pathway by sAPPα promotes neuroprotective responses by modulating neuronal stress signaling, providing a mechanism for integrating the stress and survival responses regulated by APP and its cleaved sAPPα ectodomain fragments (; ). (B) In the developing nervous system of Manduca, migratory neurons co-express insect APP (APPL) and Gαo in their leading processes (; ), while their ensheathing glial cells express a single Contactin ortholog (MsContactin). Embryo culture assays have shown that glial Contactin stimulates APP-Go signaling in the migratory neurons, whereby Gαo-dependent induction of Ca2+ currents (and possibly other effectors regulated by via Gβγ) induces local retraction responses that prevent ectopic migration and outgrowth (; ). (C) Membrane-tethered AICDs and APP-CTFs can also interact with Gαs to stimulate neuronal motility and outgrowth, via a pathway that involves the activation of adenylate cyclase/cAMP/PKA/CREB signaling, accompanied by the phosphorylation/inactivation of GSK3β (, ). Stimulation of APP signaling by different combinations of ligands and co-receptors might preferentially activate Gαo- or Gαs- associated responses in a context-dependent manner, whereby APP-G protein signaling can either promote or inhibit neuronal motility at specific stages and locations in the nervous system.
